ADAM19
Organism: Homo sapiens
Protein name: Disintegrin and metalloproteinase domain-containing protein 19

Ligands in cell-cell communication lists:
1. FURIN (Furin): listed by NicheNet v2